Equation: L-seryl-[acetyl-CoA carboxylase] + ATP = O-phospho-L-seryl-[acetyl-CoA carboxylase] + ADP + H(+)
Participants:
- L-seryl-[acetyl-CoA carboxylase]: GENERIC:13722; reactive part L-serine residue (CHEBI:29999)
- ATP [ATP(4−)]: CHEBI:30616; formula C10H12N5O13P3, charge -4; SMILES Nc1ncnc2c1ncn2[C@@H]1O[C@H](COP(=O)([O-])OP(=O)([O-])OP(=O)([O-])[O-])[C@@H](O)[C@H]1O
- O-phospho-L-seryl-[acetyl-CoA carboxylase]: GENERIC:13723; reactive part O-phospho-L-serine residue (CHEBI:83421)
- ADP [ADP(3−)]: CHEBI:456216; formula C10H12N5O10P2, charge -3; SMILES Nc1ncnc2c1ncn2[C@@H]1O[C@H](COP(=O)([O-])OP(=O)([O-])[O-])[C@@H](O)[C@H]1O
- H(+) [hydron]: CHEBI:15378; formula H, charge 1; SMILES [H+]
Reaction SMILES (left to right): *N[C@@H](CO)C(*)=O.NC1=NC=NC2=C1N=CN2[C@@H]1O[C@H](COP(=O)([O-])OP(=O)([O-])OP(=O)([O-])[O-])[C@@H](O)[C@H]1O>>*N[C@@H](COP(=O)([O-])[O-])C(*)=O.NC1=NC=NC2=C1N=CN2[C@@H]1O[C@H](COP(=O)([O-])OP(=O)([O-])[O-])[C@@H](O)[C@H]1O.[H+]
Status: approved, chemically balanced.
Specific form of: L-seryl-[protein] + ATP = O-phospho-L-seryl-[protein] + ADP + H(+) (RHEA:17989)

Enzymes curated in Swiss-Prot (10 proteins, 5 organisms):
- Rattus norvegicus (Rat): Prkaa1 (P54645; experimental; PMID:9029219); Prkaa2 (Q09137; experimental; PMID:9029219)
- Homo sapiens (Human): PRKAA2 (P54646; by similarity); PRKAA1 (Q13131; by similarity)
- Mus musculus (Mouse): Prkaa1 (Q5EG47; by similarity); Prkaa2 (Q8BRK8; by similarity)
- Pongo abelii (Sumatran orangutan) (Pongo pygmaeus abelii): PRKAA2 (Q5RD00; by similarity); PRKAA1 (Q5RDH5; by similarity)
- Sus scrofa (Pig): PRKAA1 (Q09136; by similarity); PRKAA2 (Q28948; by similarity)

Literature: PMID:6120170, PMID:9475166, PMID:9029219, PMID:6146523

Enzyme classification: EC 2.7.11.31, [hydroxymethylglutaryl-CoA reductase (NADPH)] kinase
Gene Ontology function: GO:0047322 [hydroxymethylglutaryl-CoA reductase (NADPH)] kinase activity
Cross-references: MetaCyc 2.7.11.27-RXN; KEGG R03272
Rhea entry RHEA:20333.
